OSTM1: pathway-derived functional interactions
Reactome functional interaction network. Organism: Homo sapiens.

OSTM1 is functionally linked, without direction, to [same complex] CLCN7.